quinolin-8-ol + NADPH + O2 = 8-hydroxyquinoline N-oxide + NADP(+) + H2O
Rhea reaction RHEA:72659

Participants:
- quinolin-8-ol: CHEBI:48981; formula C9H7NO, charge 0; SMILES Oc1cccc2cccnc12
- NADPH [NADPH(4−)]: CHEBI:57783; formula C21H26N7O17P3, charge -4; SMILES NC(=O)C1=CN([C@@H]2O[C@H](COP(=O)([O-])OP(=O)([O-])OC[C@H]3O[C@@H](n4cnc5c(N)ncnc54)[C@H](OP(=O)([O-])[O-])[C@@H]3O)[C@@H](O)[C@H]2O)C=CC1
- O2 [dioxygen]: CHEBI:15379; formula O2, charge 0; SMILES O=O
- 8-hydroxyquinoline N-oxide [8-hydroxyquinoline N-oxide(1−)]: CHEBI:192492; formula C9H6NO2, charge -1; SMILES [O-]c1cccc2ccc[n+]([O-])c12
- NADP(+) [NADP(3−)]: CHEBI:58349; formula C21H25N7O17P3, charge -3; SMILES NC(=O)c1ccc[n+]([C@@H]2O[C@H](COP(=O)([O-])OP(=O)([O-])OC[C@H]3O[C@@H](n4cnc5c(N)ncnc54)[C@H](OP(=O)([O-])[O-])[C@@H]3O)[C@@H](O)[C@H]2O)c1
- H2O [water]: CHEBI:15377; formula H2O, charge 0; SMILES O
Reaction SMILES (left to right): OC1=CC=CC2=C1/N=C\C=C/2.NC(=O)C1=CN([C@@H]2O[C@H](COP(=O)([O-])OP(=O)([O-])OC[C@H]3O[C@@H](N4C=NC5=C4N=CN=C5N)[C@H](OP(=O)([O-])[O-])[C@@H]3O)[C@@H](O)[C@H]2O)C=CC1.O=O>>[O-]C1=CC=C/C2=C/C=C/[N+]([O-])=C\12.NC(=O)C1=CC=C[N+]([C@@H]2O[C@H](COP(=O)([O-])OP(=O)([O-])OC[C@H]3O[C@@H](N4C=NC5=C4N=CN=C5N)[C@H](OP(=O)([O-])[O-])[C@@H]3O)[C@@H](O)[C@H]2O)=C1.[H]O[H]
Status: approved, chemically balanced.

Enzymes curated in Swiss-Prot (1 proteins, 1 organisms):
- Lysobacter antibioticus: phzNO1, Phenazine N-monooxygenase PhzNO1 (A0A172J1R7; physiological direction left-to-right; experimental; PMID:27145204)

Literature: PMID:27145204
